HAUS5 (Homo sapiens): relations recorded in Comparative Toxicogenomics Database
This database curates links between chemicals and genes. Its gene-to-gene pairs are inferred by rule, often only because both genes are linked to the same chemical, so the cited papers may not show a direct effect.

HAUS5 is affected by 2,3,7,8-tetrachlorodibenzodioxine [PMID 22574217]; Copper [PMID 20971185]; acrylamide [PMID 32763439]; aflatoxin B1 [PMID 27153756]; benzo[a]pyrene [PMID 27901495]; bis(2-ethylhexyl) phthalate [PMID 31163220]; bisphenol A [PMID 31601247, 33376534]; butanal [PMID 26079696]; calcitriol [PMID 21592394]; cisplatin [PMID 27594783]; doxorubicin [PMID 29803840]; fulvestrant [PMID 31601247]; ivermectin [PMID 32959892]; methyl methanesulfonate [PMID 23649840]; sodium arsenite [PMID 29319823, 33939924, 34032870]; sunitinib [PMID 31533062]; testosterone [PMID 21592394]; urethane [PMID 28818685]; valproic acid [PMID 28001369].
HAUS5 is in a complex with CAPRIN1.